MNXR156084: reaction in the MetaNetX namespace

Reaction: CoA-22-ene-cholest-4-en-3-one C5 side chain + H2O = CoA-22-hydroxy-cholest-4-en-3-one C5 side chain
Not balanced or not checked.
Compounds:
- CoA-22-ene-cholest-4-en-3-one C5 side chain (MNXM1092705; biggM:cholenec5coa)
- H2O (WATER; mnx:WATER), H2O, charge 0, SMILES [H]O[H]
- CoA-22-hydroxy-cholest-4-en-3-one C5 side chain (MNXM1093099; biggM:hcholc5coa)

The same reaction in each source database:
- BiGG ECHA192: CoA-22-hydroxy-cholest-4-en-3-one C5 side chain = H2O H2O + CoA-22-ene-cholest-4-en-3-one C5 side chain
